Organism: Homo sapiens

Regulation collected from pathway and interaction resources:
Signalling regulators without a cited paper, each activates [this gene product]: ANGPT1, TEK [Wang]
AR (Androgen receptor) regulates transcription of [this gene product] [HTRIdb; PMID 20610535]
FOXP3 (Forkhead box protein P3) regulates transcription of [this gene product] [HTRIdb; PMID 20554955]
Small molecules without a cited paper, each acts on [this gene product]: 72950888 [CancerDrugsDB]
Binding partners, no direction known: RUNX1 [HINT, HPRD, SPIKE; PMID 10207087, 14970218, 17145710]

Intercellular roles and location: intracellular

Target: ELF2
Identifier: Q15723
Protein name: ETS-related transcription factor Elf-2